Organism: Homo sapiens

Complexes listed under this subunit:
- Thrombospondin 3 complex: [this subunit] [ComplexPortal; PMID 14755292, 15094115]

Subunit: THBS3